CAC2 (SGD:S000004570)
Organism: Saccharomyces cerevisiae S288C
Type: Gene Ontology causal activity model

Annotated activities:
- CAC2 acts in DNA replication-dependent chromatin assembly [PMID 9030687]
Other statements:
- CAC2 (contributes to histone binding) [PMID 16503640]
- CAC2 (located in chromosome, centromeric region) [PMID 11782447]
- CAC2 (located in cytosol) [PMID 22932476]
- CAC2 (located in nucleus) [PMID 22932476]
- CAC2 (part of CAF-1 complex) [PMID 9030687]